GTF3C5 (Homo sapiens): relations recorded in Comparative Toxicogenomics Database
Pathway Commons computed the links between genes from records about chemicals. Many just mean that two genes share a chemical or a treatment in the cited papers.

GTF3C5 has its expression controlled by FGF2 [PMID 37664457].
GTF3C5 is affected by AM-251 [PMID 16500647]; aristolochic acid A [PMID 33212167]; benzo[a]pyrene [PMID 27901495]; caffeine [PMID 35688186]; cisplatin [PMID 27594783]; clothianidin [PMID 31626844]; ivermectin [PMID 32959892]; methyl methanesulfonate [PMID 23649840, 26011545]; ochratoxin A [PMID 30559759]; paracetamol [PMID 22230336]; sodium arsenite [PMID 21925251]; valproic acid [PMID 29154799].